Organism: Methanospirillum hungatei JF-1 (strain ATCC 27890 / DSM 864 / NBRC 100397 / JF-1)

Member: Probable cyclic pyranopterin monophosphate synthase, gene moaC (Mhun_2278), UniProt Q2FT56, EC 4.6.1.17
  (8S)-3',8-cyclo-7,8-dihydroguanosine 5'-triphosphate = cyclic pyranopterin phosphate + diphosphate [RHEA:49580]
  Function: Catalyzes the conversion of (8S)-3',8-cyclo-7,8-dihydroguanosine 5'-triphosphate to cyclic pyranopterin monophosphate (cPMP).
  Evidence for the pathway: by sequence model

Pathway: molybdopterin biosynthesis (cofactor biosynthesis) in Methanospirillum hungatei JF-1 (strain ATCC 27890 / DSM 864 / NBRC 100397 / JF-1).
